D-glycero-D-manno-heptose 7-phosphate biosynthesis in Cronobacter sakazakii (strain ATCC BAA-894) (Enterobacter sakazakii)

Class: Carbohydrate biosynthesis

Sub-pathway: D-glycero-alpha-D-manno-heptose 7-phosphate and D-glycero-beta-D-manno-heptose 7-phosphate from sedoheptulose 7-phosphate
Step 1 of 1: Phosphoheptose isomerase, gene gmhA (ESA_03120), UniProt A7MI45, EC 5.3.1.28
  2 D-sedoheptulose 7-phosphate = D-glycero-alpha-D-manno-heptose 7-phosphate + D-glycero-beta-D-manno-heptose 7-phosphate [RHEA:27489]
  Cofactors: Zn(2+)
  Location: Cytoplasm
  Function: Catalyzes the isomerization of sedoheptulose 7-phosphate in D-glycero-D-manno-heptose 7-phosphate.
  Evidence for the pathway: by sequence model
